# Pitavastatin calcium (JAN)
KEGG drug D01862
Also called: NK 104; Livalo (TN)

Properties:
  Formula: (C25H23FNO4)2. Ca
  Exact mass: 880.2848
  Mol weight: 880.98

Efficacy:
  Antihyperlipidemic, HMG-CoA reductase inhibitor

Diseases:
  Primary hyperlipidemia
  Mixed dyslipidemia

Targets:
  HMGCR

Pathways of the targets:
  Terpenoid backbone biosynthesis (hsa00900)

Metabolism:
  Enzyme: CYP2C9

Class:
  Hypolipidemic agent
  DG01946  Hypolipidemic agent
  DG01660  HMG-CoA reductase inhibitor
  Metabolizing enzyme substrate
  DG01642  CYP2C9 substrate

Classification:
  Anatomical Therapeutic Chemical (ATC) classification > C CARDIOVASCULAR SYSTEM > C10 LIPID MODIFYING AGENTS > C10A LIPID MODIFYING AGENTS, PLAIN > C10AA HMG CoA reductase inhibitors > C10AA08 Pitavastatin
  USP drug classification > Cardiovascular Agents > Dyslipidemics, HMG CoA Reductase Inhibitors > Pitavastatin
  USP drug classification > Kidney Agents > HMG CoA Reductase Inhibitors > Pitavastatin
  Drug groups > Hypolipidemic agent > DG01946  Hypolipidemic agent > DG01660  HMG-CoA reductase inhibitor > DG01838  Pitavastatin
  Drug groups > Metabolizing enzyme substrate > DG01642  CYP2C9 substrate > DG01838  Pitavastatin
  Drug classes > Cardiovascular agent > DG01946  Hypolipidemic agent
  Target-based classification of drugs > Enzymes > Oxidoreductases (EC1) > Dehydrogenases > HMGCR
  New drug approvals in the USA [br08319.html] > New molecular entities and new therapeutic biological products
  New drug approvals in Japan [br08318.html] > Drugs with new active ingredients
  New drug approvals in the USA, Europe and Japan [br08328.html] > Approval dates by FDA, EMA and PMDA
  Drug metabolizing enzymes and transporters [br08309.html] > Drug metabolizing enzymes

Comment:
  ATC code: C10AA08
  Chemical structure group: DG01838
  Product (DG01838): D01862<US> D10568<JP/US> D11092<US>
  Product (mixture): D12438<JP>

Cross-references:
  CAS: 147526-32-7
  PubChem: 7848924
  ChEBI: 71258
  LigandBox: D01862
  J-GLOBAL: J794.573F
